Pathway figure: Farnesoid X Receptor as a Master Regulator of Hepatotoxicity
Paper: The Farnesoid X Receptor as a Master Regulator of Hepatotoxicity. Magdalena Rausch, et al. Int J Mol Sci. 2022 Nov;23(22):13967. PMC9695947, F1
Text mining of the figure suggests these Homo sapiens genes: ABCG5, ABCG8, CYP3A4, CYP7A1, CYP8B1, CYP27A1, CYP7B1

Caption: Schematic representation of the regulatory role of FXR in bile acid homeostasis. Top panel: Under physiological conditions, hepatocytes convert cholesterol to bile acids following the classic or alternative pathway. Bile acids can bind to and activate FXR, which translocates to the nucleus, where it induces the transcription of genes encoding proteins involved in BA synthesis, transport and degradation, in order to maintain sub-toxic BA intracellular levels. Bottom panel: Reduced expression and/or function of FXR leads to an increased BA synthesis, and reduced BA efflux and degradation. ABCG = ATP-binding cassette subfamily G, BA = Bile acid, BSEP = Bile salt export pump, CYP = Cytochrome P450, FXR = Farnesoid X receptor, LRH-1 = Liver receptor homolog 1, MDR = Multidrug resistance protein, MRP = Multidrug resistance associated protein, NTCP = Sodium-taurocholate cotransporting polypeptide, OATP = Organic anion transporter protein, SHP-1 = Small heterodimer protein-1; Figure has been created with BioRender.com.
